MNXR145269: Hypoxanthine phosphoribosyltransferase (Hypoxanthine)

Reaction: IMP + diphosphate = 5-phospho-alpha-D-ribose 1-diphosphate + hypoxanthine
Mass and charge balanced.
Compounds:
- IMP (MNXM1101868; chebi:58053), C10H11N4O8P, charge -2, SMILES O=C1NC=NC2=C1N=CN2[C@@H]1O[C@H](COP(=O)([O-])[O-])[C@@H](O)[C@H]1O
- diphosphate (MNXM11; chebi:33019), HO7P2, charge -3, SMILES [H]OP(=O)([O-])OP(=O)([O-])[O-]
- 5-phospho-alpha-D-ribose 1-diphosphate (MNXM1104453; chebi:58017), C5H8O14P3, charge -5, SMILES O=P([O-])([O-])OC[C@H]1O[C@H](OP(=O)([O-])OP(=O)([O-])[O-])[C@H](O)[C@@H]1O
- hypoxanthine (MNXM732487; chebi:17368), C5H4N4O, charge 0, SMILES O=C1NC=NC2=C1NC=N2
EC numbers: 2.4.2.8 (hypoxanthine phosphoribosyltransferase)

The same reaction in each source database:
- BiGG HXPRT (Hypoxanthine phosphoribosyltransferase (Hypoxanthine)): IMP C10H11N4O8P + Diphosphate = Hypoxanthine + 5-Phospho-alpha-D-ribose 1-diphosphate
- BiGG HXPRTg (Hypoxanthine phosphoribosyltransferase (Hypoxanthine)): Diphosphate + IMP C10H11N4O8P = Hypoxanthine + 5-Phospho-alpha-D-ribose 1-diphosphate
- KEGG R01132 (IMP:diphosphate phospho-D-ribosyltransferase): IMP + Diphosphate <=> Hypoxanthine + 5-Phospho-alpha-D-ribose 1-diphosphate
- MetaCyc HYPOXANPRIBOSYLTRAN-RXN: IMP + diphosphate <= hypoxanthine + 5-phospho-alpha-D-ribose 1-diphosphate
- Rhea 17973: IMP + diphosphate = hypoxanthine + 5-phospho-alpha-D-ribose 1-diphosphate
- SABIO-RK 81: Diphosphate + IMP = 5-Phospho-alpha-D-ribose 1-diphosphate + Hypoxanthine
- ModelSEED rxn00836 (IMP:diphosphate phospho-D-ribosyltransferase; 6-hydroxypurine phosphoribosyltransferase; 6-mercaptopurine phosphoribosyltransferase; GMP pyrophosphorylase; GPRT; HGPRTase; HPRT; Hypoxanthine phosphoribosyltransferase; IMP pyrophosphorylase; IMP-GMP pyrophosphorylase; IMP:pyrophosphate phosphoribosyltransferase; R01132; guanine phosphoribosyltransferase; guanine-hypoxanthine phosphoribosyltransferase; guanosine 5'-phosphate pyrophosphorylase; guanosine phosphoribosyltransferase; guanylate pyrophosphorylase; guanylic pyrophosphorylase; hypoxanthine phosphoribosyltransferase; hypoxanthine phosphoribosyltransferase (Hypoxanthine); hypoxanthine-guanine phosphoribosyltransferase; hypoxanthinephosphoribosyltransferase-Hypoxanthine; hypoxantine-guanine phosphorybosyltransferase; inosinate pyrophosphorylase; inosine 5'-phosphate pyrophosphorylase; inosinic acid pyrophosphorylase; inosinic pyrophosphorylase; purine-6-thiol phosphoribosyltransferase; transphosphoribosidase): PPi + H+ + IMP = PRPP + HYXN
- ModelSEED rxn32920 (Hypoxanthine phosphoribosyltransferase; 6-hydroxypurine phosphoribosyltransferase; 6-mercaptopurine phosphoribosyltransferase; GMP pyrophosphorylase; GPRT; HGPRTase; HPRT; IMP pyrophosphorylase; IMP-GMP pyrophosphorylase; IMP:diphosphate phospho-D-ribosyltransferase; IMP:pyrophosphate phosphoribosyltransferase; guanine phosphoribosyltransferase; guanine-hypoxanthine phosphoribosyltransferase; guanosine 5'-phosphate pyrophosphorylase; guanosine phosphoribosyltransferase; guanylate pyrophosphorylase; guanylic pyrophosphorylase; hypoxanthine phosphoribosyltransferase; hypoxanthine phosphoribosyltransferase (Hypoxanthine); hypoxanthine-guanine phosphoribosyltransferase; hypoxanthinephosphoribosyltransferase-Hypoxanthine; hypoxantine-guanine phosphorybosyltransferase; inosinate pyrophosphorylase; inosine 5'-phosphate pyrophosphorylase; inosinic acid pyrophosphorylase; inosinic pyrophosphorylase; purine-6-thiol phosphoribosyltransferase; rxn401_x; transphosphoribosidase): PPi + H+ + IMP = PRPP + HYXN
- ModelSEED rxn32921 (Hypoxanthine phosphoribosyltransferase; 6-hydroxypurine phosphoribosyltransferase; 6-mercaptopurine phosphoribosyltransferase; GMP pyrophosphorylase; GPRT; HGPRTase; HPRT; IMP pyrophosphorylase; IMP-GMP pyrophosphorylase; IMP:diphosphate phospho-D-ribosyltransferase; IMP:pyrophosphate phosphoribosyltransferase; guanine phosphoribosyltransferase; guanine-hypoxanthine phosphoribosyltransferase; guanosine 5'-phosphate pyrophosphorylase; guanosine phosphoribosyltransferase; guanylate pyrophosphorylase; guanylic pyrophosphorylase; hypoxanthine phosphoribosyltransferase; hypoxanthine phosphoribosyltransferase (Hypoxanthine); hypoxanthine-guanine phosphoribosyltransferase; hypoxanthinephosphoribosyltransferase-Hypoxanthine; hypoxantine-guanine phosphorybosyltransferase; inosinate pyrophosphorylase; inosine 5'-phosphate pyrophosphorylase; inosinic acid pyrophosphorylase; inosinic pyrophosphorylase; purine-6-thiol phosphoribosyltransferase; rxn401_v; transphosphoribosidase): PPi + H+ + IMP = PRPP + HYXN
- ModelSEED rxn32923 (Hypoxanthine phosphoribosyltransferase; 6-hydroxypurine phosphoribosyltransferase; 6-mercaptopurine phosphoribosyltransferase; GMP pyrophosphorylase; GPRT; HGPRTase; HPRT; IMP pyrophosphorylase; IMP-GMP pyrophosphorylase; IMP:diphosphate phospho-D-ribosyltransferase; IMP:pyrophosphate phosphoribosyltransferase; guanine phosphoribosyltransferase; guanine-hypoxanthine phosphoribosyltransferase; guanosine 5'-phosphate pyrophosphorylase; guanosine phosphoribosyltransferase; guanylate pyrophosphorylase; guanylic pyrophosphorylase; hypoxanthine phosphoribosyltransferase; hypoxanthine phosphoribosyltransferase (Hypoxanthine); hypoxanthine-guanine phosphoribosyltransferase; hypoxanthinephosphoribosyltransferase-Hypoxanthine; hypoxantine-guanine phosphorybosyltransferase; inosinate pyrophosphorylase; inosine 5'-phosphate pyrophosphorylase; inosinic acid pyrophosphorylase; inosinic pyrophosphorylase; purine-6-thiol phosphoribosyltransferase; rxn401_r; transphosphoribosidase): PPi + H+ + IMP = PRPP + HYXN
- ModelSEED rxn32967 (Hypoxanthine phosphoribosyltransferase; 6-hydroxypurine phosphoribosyltransferase; 6-mercaptopurine phosphoribosyltransferase; GMP pyrophosphorylase; GPRT; HGPRTase; HPRT; IMP pyrophosphorylase; IMP-GMP pyrophosphorylase; IMP:diphosphate phospho-D-ribosyltransferase; IMP:pyrophosphate phosphoribosyltransferase; guanine phosphoribosyltransferase; guanine-hypoxanthine phosphoribosyltransferase; guanosine 5'-phosphate pyrophosphorylase; guanosine phosphoribosyltransferase; guanylate pyrophosphorylase; guanylic pyrophosphorylase; hypoxanthine phosphoribosyltransferase; hypoxanthine phosphoribosyltransferase (Hypoxanthine); hypoxanthine-guanine phosphoribosyltransferase; hypoxanthinephosphoribosyltransferase-Hypoxanthine; hypoxantine-guanine phosphorybosyltransferase; inosinate pyrophosphorylase; inosine 5'-phosphate pyrophosphorylase; inosinic acid pyrophosphorylase; inosinic pyrophosphorylase; purine-6-thiol phosphoribosyltransferase; rxn401_g; transphosphoribosidase): PPi + H+ + IMP = PRPP + HYXN
- ModelSEED rxn32968 (Hypoxanthine phosphoribosyltransferase; 6-hydroxypurine phosphoribosyltransferase; 6-mercaptopurine phosphoribosyltransferase; GMP pyrophosphorylase; GPRT; HGPRTase; HPRT; IMP pyrophosphorylase; IMP-GMP pyrophosphorylase; IMP:diphosphate phospho-D-ribosyltransferase; IMP:pyrophosphate phosphoribosyltransferase; guanine phosphoribosyltransferase; guanine-hypoxanthine phosphoribosyltransferase; guanosine 5'-phosphate pyrophosphorylase; guanosine phosphoribosyltransferase; guanylate pyrophosphorylase; guanylic pyrophosphorylase; hypoxanthine phosphoribosyltransferase; hypoxanthine phosphoribosyltransferase (Hypoxanthine); hypoxanthine-guanine phosphoribosyltransferase; hypoxanthinephosphoribosyltransferase-Hypoxanthine; hypoxantine-guanine phosphorybosyltransferase; inosinate pyrophosphorylase; inosine 5'-phosphate pyrophosphorylase; inosinic acid pyrophosphorylase; inosinic pyrophosphorylase; purine-6-thiol phosphoribosyltransferase; rxn401_p; transphosphoribosidase): PPi + H+ + IMP = PRPP + HYXN
- ModelSEED rxn32969 (Hypoxanthine phosphoribosyltransferase; 6-hydroxypurine phosphoribosyltransferase; 6-mercaptopurine phosphoribosyltransferase; GMP pyrophosphorylase; GPRT; HGPRTase; HPRT; IMP pyrophosphorylase; IMP-GMP pyrophosphorylase; IMP:diphosphate phospho-D-ribosyltransferase; IMP:pyrophosphate phosphoribosyltransferase; guanine phosphoribosyltransferase; guanine-hypoxanthine phosphoribosyltransferase; guanosine 5'-phosphate pyrophosphorylase; guanosine phosphoribosyltransferase; guanylate pyrophosphorylase; guanylic pyrophosphorylase; hypoxanthine phosphoribosyltransferase; hypoxanthine phosphoribosyltransferase (Hypoxanthine); hypoxanthine-guanine phosphoribosyltransferase; hypoxanthinephosphoribosyltransferase-Hypoxanthine; hypoxantine-guanine phosphorybosyltransferase; inosinate pyrophosphorylase; inosine 5'-phosphate pyrophosphorylase; inosinic acid pyrophosphorylase; inosinic pyrophosphorylase; purine-6-thiol phosphoribosyltransferase; rxn401_m; transphosphoribosidase): PPi + H+ + IMP = PRPP + HYXN
- VMH HXPRT: Hypoxanthine + 5-Phospho-alpha-D-ribose 1-diphosphate => Diphosphate + IMP
